Ortholog: cleavage and polyadenylation specificity factor subunit 2
KEGG ortholog K14402
Symbol: CPSF2, CFT2

Pathways:
  mRNA surveillance pathway (map03015)

Functional classification:
  KEGG Orthology (KO) > Brite Hierarchies > Protein families: genetic information processing > Messenger RNA biogenesis
  Messenger RNA biogenesis > Eukaryotic type > mRNA processing factors > 3' end processing > Cleavage and polyadenylation specificity factor (CPSF) complex
  Messenger RNA biogenesis > Eukaryotic type > mRNA processing factors > 3' end processing > U7-dependent histone pre-mRNA processing factors

Genes in model organisms:
  Homo sapiens (human): CPSF2
  Mus musculus (house mouse): Cpsf2
  Drosophila melanogaster (fruit fly): Cpsf100
  Caenorhabditis elegans (nematode): cpsf-2
  Saccharomyces cerevisiae (budding yeast): CFT2
  Arabidopsis thaliana (thale cress): CPSF100
  Rattus norvegicus (rat): Cpsf2
  Danio rerio (zebrafish): cpsf2
  Schizosaccharomyces pombe (fission yeast): cft2
  Oryza sativa japonica (Japanese rice): 4347905

References:
  Kaufmann I et al. Human Fip1 is a subunit of CPSF that binds to U-rich RNA elements and stimulates poly(A) polymerase. EMBO J 23:616-26 (2004) doi:10.1038/sj.emboj.7600070
